Organism: Homo sapiens
EC: 3.4.-.-
Location: Cell membrane; Secreted; Single-pass membrane protein; Apical cell membrane
General function: Involved in chloride channel activity
Specific function: May be involved in mediating calcium-activated chloride conductance
Domains: VWA (PF00092), CLCA_N (PF08434), DUF1973 (PF09315)

Associated metabolites
Calcium; Chloride ion

References
PMID 15489334, PMID 16710414, PMID 12975309, PMID 16740002, PMID 10437792, PMID 15490240, PMID 16012037, PMID 18254958

Protein: Calcium-activated chloride channel regulator 4 (gene CLCA4, UniProt Q14CN2, HMDBP07593, locus 1p31-p22); also called CaCC-2, Calcium-activated chloride channel family member 4, Calcium-activated chloride channel protein 2, Calcium-activated chloride channel regulator 4, 110 kDa form, Calcium-activated chloride channel regulator 4, 30 kDa form, hCLCA4, hCaCC-2